Poloxamer
Rattus norvegicus, Comparative Toxicogenomics Database, MeSH D020442

Poloxamer results in increased secretion of protein:
- Ckm, Lep, Mb (PMID 29071762)

Poloxamer results in decreased secretion of protein:
- Adipoq (PMID 29071762)

Poloxamer results in increased expression of protein:
- Casp3 (PMID 29071762)

Poloxamer results in decreased activity of protein:
- Cat (PMID 29071762)

Interactions in context:
- carvacrol inhibits the reaction [Poloxamer results in decreased secretion of ADIPOQ protein] (PMID 29071762)
- carvacrol promotes the reaction [Simvastatin inhibits the reaction [Poloxamer results in decreased secretion of ADIPOQ protein]] (PMID 29071762)
- Simvastatin inhibits the reaction [Poloxamer results in decreased secretion of ADIPOQ protein] (PMID 29071762)
- Poloxamer promotes the reaction [Niclosamide inhibits the reaction [Thioacetamide results in increased expression of AFP protein]] (PMID 32961231)
- carvacrol inhibits the reaction [Poloxamer results in increased expression of CASP3 protein] (PMID 29071762)
- carvacrol inhibits the reaction [Simvastatin promotes the reaction [Poloxamer results in increased expression of CASP3 protein]] (PMID 29071762)
- Poloxamer promotes the reaction [Niclosamide inhibits the reaction [Thioacetamide results in decreased expression of CASP3 mRNA]] (PMID 32961231)
- Simvastatin promotes the reaction [Poloxamer results in increased expression of CASP3 protein] (PMID 29071762)
- carvacrol inhibits the reaction [Poloxamer results in decreased activity of CAT protein] (PMID 29071762)
- carvacrol promotes the reaction [Simvastatin inhibits the reaction [Poloxamer results in decreased activity of CAT protein]] (PMID 29071762)
- Simvastatin inhibits the reaction [Poloxamer results in decreased activity of CAT protein] (PMID 29071762)
- Poloxamer promotes the reaction [Niclosamide inhibits the reaction [Thioacetamide results in increased expression of CCND1 mRNA]] (PMID 32961231)
- Poloxamer promotes the reaction [Niclosamide inhibits the reaction [Thioacetamide results in increased expression of CCND1 protein]] (PMID 32961231)
- carvacrol inhibits the reaction [Poloxamer results in increased secretion of CKM protein] (PMID 29071762)
- Poloxamer promotes the reaction [Niclosamide inhibits the reaction [Thioacetamide results in increased expression of CTNNB1 protein]] (PMID 32961231)
- Poloxamer promotes the reaction [Niclosamide inhibits the reaction [Thioacetamide results in increased expression of DVL2 mRNA]] (PMID 32961231)
- Poloxamer promotes the reaction [Niclosamide inhibits the reaction [Thioacetamide results in increased expression of HES1 mRNA]] (PMID 32961231)
- carvacrol inhibits the reaction [Poloxamer results in increased secretion of LEP protein] (PMID 29071762)
- Simvastatin inhibits the reaction [Poloxamer results in increased secretion of LEP protein] (PMID 29071762)
- Poloxamer promotes the reaction [Niclosamide inhibits the reaction [Thioacetamide results in increased expression of LRP5 mRNA]] (PMID 32961231)
- Poloxamer promotes the reaction [Niclosamide inhibits the reaction [Thioacetamide results in increased expression of LRP6 mRNA]] (PMID 32961231)
- carvacrol inhibits the reaction [Poloxamer results in increased secretion of MB protein] (PMID 29071762)
- Simvastatin inhibits the reaction [Poloxamer results in increased secretion of MB protein] (PMID 29071762)
- Poloxamer promotes the reaction [Niclosamide inhibits the reaction [Thioacetamide results in increased expression of NOTCH1 mRNA]] (PMID 32961231)
- Poloxamer promotes the reaction [Niclosamide inhibits the reaction [Thioacetamide results in increased expression of WNT3A mRNA]] (PMID 32961231)

Effects on cell and tissue processes:
- [Poloxamer co-treated with Nanotubes, Carbon] results in increased apoptotic process, in Bone Marrow, Mesenchymal Stem Cells (PMID 26970603)
- carvacrol inhibits the reaction [Poloxamer results in decreased cholesterol homeostasis], in Serum (PMID 29071762)
- carvacrol inhibits the reaction [[Poloxamer results in decreased cholesterol homeostasis] which results in increased abundance of Cholesterol], in Serum (PMID 29071762)
- carvacrol promotes the reaction [Simvastatin inhibits the reaction [Poloxamer results in decreased cholesterol homeostasis]], in Serum (PMID 29071762)
- carvacrol promotes the reaction [Simvastatin inhibits the reaction [[Poloxamer results in decreased cholesterol homeostasis] which results in increased abundance of Cholesterol]], in Serum (PMID 29071762)
- Poloxamer results in decreased cholesterol homeostasis, in Serum (PMID 29071762)
- [Poloxamer results in decreased cholesterol homeostasis] which results in increased abundance of Cholesterol, in Serum (PMID 29071762)
- Simvastatin inhibits the reaction [Poloxamer results in decreased cholesterol homeostasis], in Serum (PMID 29071762)
- Simvastatin inhibits the reaction [[Poloxamer results in decreased cholesterol homeostasis] which results in increased abundance of Cholesterol], in Serum (PMID 29071762)
- Poloxamer results in increased glutamate dehydrogenase (NADP+) activity, in Plasma (PMID 25959454)
- carvacrol inhibits the reaction [Poloxamer results in increased glutathione metabolic process], in Liver (PMID 29071762)
- carvacrol inhibits the reaction [[Poloxamer results in increased glutathione metabolic process] which results in decreased abundance of Glutathione], in Liver (PMID 29071762)
- carvacrol promotes the reaction [Simvastatin inhibits the reaction [Poloxamer results in increased glutathione metabolic process]], in Liver (PMID 29071762)
- carvacrol promotes the reaction [Simvastatin inhibits the reaction [[Poloxamer results in increased glutathione metabolic process] which results in decreased abundance of Glutathione]], in Liver (PMID 29071762)
- Poloxamer results in increased glutathione metabolic process, in Liver (PMID 29071762)
- [Poloxamer results in increased glutathione metabolic process] which results in decreased abundance of Glutathione, in Liver (PMID 29071762)
- Simvastatin inhibits the reaction [Poloxamer results in increased glutathione metabolic process], in Liver (PMID 29071762)
- Simvastatin inhibits the reaction [[Poloxamer results in increased glutathione metabolic process] which results in decreased abundance of Glutathione], in Liver (PMID 29071762)
- carvacrol inhibits the reaction [Poloxamer results in decreased high-density lipoprotein particle assembly], in Serum (PMID 29071762)
- carvacrol promotes the reaction [Simvastatin inhibits the reaction [Poloxamer results in decreased high-density lipoprotein particle assembly]], in Serum (PMID 29071762)
- Poloxamer results in decreased high-density lipoprotein particle assembly, in Serum (PMID 29071762)
- Simvastatin inhibits the reaction [Poloxamer results in decreased high-density lipoprotein particle assembly], in Serum (PMID 29071762)
- Poloxamer results in increased L-aspartate:2-oxoglutarate aminotransferase activity, in Plasma (PMID 25959454)
- carvacrol inhibits the reaction [Poloxamer results in increased lipid oxidation], in Liver (PMID 29071762)
- carvacrol inhibits the reaction [[Poloxamer results in increased lipid oxidation] which results in increased abundance of Thiobarbituric Acid Reactive Substances], in Liver (PMID 29071762)
- carvacrol promotes the reaction [Simvastatin inhibits the reaction [Poloxamer results in increased lipid oxidation]], in Liver (PMID 29071762)
- carvacrol promotes the reaction [Simvastatin inhibits the reaction [[Poloxamer results in increased lipid oxidation] which results in increased abundance of Thiobarbituric Acid Reactive Substances]], in Liver (PMID 29071762)
- Poloxamer results in increased lipid oxidation, in Liver (PMID 29071762)
- [Poloxamer results in increased lipid oxidation] which results in increased abundance of Thiobarbituric Acid Reactive Substances, in Liver (PMID 29071762)
- Simvastatin inhibits the reaction [Poloxamer results in increased lipid oxidation], in Liver (PMID 29071762)
- Simvastatin inhibits the reaction [[Poloxamer results in increased lipid oxidation] which results in increased abundance of Thiobarbituric Acid Reactive Substances], in Liver (PMID 29071762)
- Poloxamer results in decreased micturition (PMID 25959454)
- carvacrol inhibits the reaction [Poloxamer results in increased negative regulation of low-density lipoprotein particle clearance], in Serum (PMID 29071762)
- carvacrol promotes the reaction [Simvastatin inhibits the reaction [Poloxamer results in increased negative regulation of low-density lipoprotein particle clearance]], in Serum (PMID 29071762)
- Poloxamer results in increased negative regulation of low-density lipoprotein particle clearance, in Serum (PMID 29071762)
- Simvastatin inhibits the reaction [Poloxamer results in increased negative regulation of low-density lipoprotein particle clearance], in Serum (PMID 29071762)
- carvacrol inhibits the reaction [Poloxamer results in increased positive regulation of nitric oxide biosynthetic process], in Liver (PMID 29071762)
- Poloxamer results in increased positive regulation of nitric oxide biosynthetic process, in Liver (PMID 29071762)
- Simvastatin inhibits the reaction [Poloxamer results in increased positive regulation of nitric oxide biosynthetic process], in Liver (PMID 29071762)
- Poloxamer results in increased positive regulation of response to drug, in Liver (PMID 32961231)
- [Poloxamer results in increased positive regulation of response to drug] which results in increased susceptibility to Niclosamide, in Liver (PMID 32961231)
- [Poloxamer co-treated with Nanotubes, Carbon] results in increased reactive oxygen species biosynthetic process, in Bone Marrow, Mesenchymal Stem Cells (PMID 26970603)
- carvacrol inhibits the reaction [Poloxamer results in decreased triglyceride homeostasis], in Serum (PMID 29071762)
- carvacrol inhibits the reaction [[Poloxamer results in decreased triglyceride homeostasis] which results in increased abundance of Triglycerides], in Serum (PMID 29071762)
- carvacrol promotes the reaction [Simvastatin inhibits the reaction [Poloxamer results in decreased triglyceride homeostasis]], in Serum (PMID 29071762)
- carvacrol promotes the reaction [Simvastatin inhibits the reaction [[Poloxamer results in decreased triglyceride homeostasis] which results in increased abundance of Triglycerides]], in Serum (PMID 29071762)
- Poloxamer results in decreased triglyceride homeostasis, in Serum (PMID 29071762)
- [Poloxamer results in decreased triglyceride homeostasis] which results in increased abundance of Triglycerides, in Serum (PMID 29071762)
- Simvastatin inhibits the reaction [Poloxamer results in decreased triglyceride homeostasis], in Serum (PMID 29071762)
- Simvastatin inhibits the reaction [[Poloxamer results in decreased triglyceride homeostasis] which results in increased abundance of Triglycerides], in Serum (PMID 29071762)
